Organism: Mesorhizobium loti MAFF303099
Source: RegPrecise 3
Regulator type: Transcription factor
Regulation mode: activator
Size: 2 genes in 2 operons
Method: comparative genomics reconstruction; positions are relative to the first gene's start codon

Regulated operons:
Operon fixK
  Site: CTAGGTAGTTTCCCGTAG at -89 (score 4.9)
  fixK (mll6578): Nitrogen fixation and oxygen response transcriptional regulator FixK, Crp family
Operon nifA
  Site: CTTCGGCGTTCTCTTCAA at -193 (score 3.1)
  nifA (mll5857): Nitrogen fixation transcriptional regulator NifA, Fis family

Regulon: FixJ regulon
Biological process: Oxidative stress response
Effector: Oxygen
Regulator family: LuxR
Regulator locus tag: mll6607
Regulog: FixJ - Rhizobiales
